Reaction: Arg-Pro (MNXM1368505) + 4-nitroaniline (MNXM2087) = Arg-Pro-4-Nitroanilide (MNXM167086) + H2O (WATER)
Not balanced or not checked.

The same reaction in each source database:
- SABIO-RK: H2O + Arg-Pro-4-Nitroanilide = 4-Nitroaniline + Arg-Pro

Names: dipeptidyl-peptidase IV
EC numbers: 3.4.14.5 (dipeptidyl-peptidase IV)
Source identifiers: SABIO-RK 10994
MetaNetX MNXR130209
